Organism: Homo sapiens
Source: HGNC, mainclass

Members (50):
- EPB41, EPB41L1, EPB41L2, EPB41L3, EPB41L4A, EPB41L4B, EPB41L5, EZR, FARP1, FARP2, FERMT1, FERMT2, FERMT3, FRMD1, FRMD3, FRMD4A, FRMD4B, FRMD5, FRMD6, FRMD7, FRMD8, FRMPD1, FRMPD2, FRMPD3, FRMPD4, JAK1, JAK2, KRIT1, MSN, MYLIP, MYO10, MYO15A, MYO15B, MYO7A, MYO7B, NF2, PLEKHH1, PLEKHH2, PLEKHH3, PTK2, PTK2B, PTPN13, PTPN14, PTPN21, PTPN3, PTPN4, RDX, TLN1, TLN2, TYK2

Category: FERM domain containing